Peptidoglycan recycling in Agrobacterium fabrum (strain C58 / ATCC 33970) (Agrobacterium tumefaciens (strain C58))

Class: Cell wall biogenesis

Member: Anhydro-N-acetylmuramic acid kinase, gene anmK (Atu1827), UniProt Q8UED3, EC 2.7.1.170
  1,6-anhydro-N-acetyl-beta-muramate + ATP + H2O = N-acetyl-D-muramate 6-phosphate + ADP + H(+) [RHEA:24952]
  Evidence for the pathway: by sequence model
